# (3R)-3-Methyl-L-phenylalanyl-[peptidyl carrier-protein]
KEGG compound C22994

[Reactions]
* (3R)-3-Methyl-L-phenylalanyl-[peptidyl carrier-protein] + (Sulfonamide-N)(L-isoleucyl)altemicidin <=> Peptidyl-carrier protein + SB-203208 (R13433, EC 2.3.2.38)
